EC 3.2.1.1: alpha-amylase (BRENDA) (part 3 of 48)

Protein (continued):
- bifunctional enzyme; Pyrococcus furiosus [Yang 2004]
- black mold isolated from air in Indonesia, isozyme Amyl III; Aspergillus awamori, Aspergillus awamori KT-11 [Matsubara 2004]
- coexpressed in a construct in Corynebacterium glutamicum, combined with Escherichia coli K-12 lysine decarboxylase for an one-step production of cadaverine; Streptococcus equinus [Tateno 2009]
- collected in Poultry Sector of Universidade Federal Rural do Rio de Janeiro, Brasil; Alphitobius diaperinus [Cruz 2018]
- commercial preparation; Sus scrofa [Karthic 2008]
- crop pest; Acanthoscelides obtectus, Zabrotes subfasciatus [Iulek 2004]
- cultivar Abosora; Citrus sinensis [Mohamed 2010]
- cv. Yangmai 158; Triticum aestivum [Zhang 2005]
- desert and oasis flies studied, male and female, Neot Hakikar (oasis), Jordan Valley spring (wet), Kfar Adumim starved (arid), Jordan Valley autumn (arid); Phlebotomus papatasi [Jacobson 2007]
- diverse strains, overview; Bacillus licheniformis [Mitsuiki 2005]
- diverse strains, overview, isozymes RBLA, RBSA-1 and BSA-2; Bacillus subtilis [Mitsuiki 2005]
- earthworm; Eisenia fetida [Ueda 2008]
- entomopathogenic parasitic nematode, strain EGG, three isozymes; Heterorhabditis bacteriophora [Mohamed 2004]
- extremely thermophilic anaerobic archaeon; Thermococcus sp., Thermococcus sp. HJ21 [Wang 2008]
- finger millet or ragi; Eleusine coracana [Nirmala 2003]
- first isolated from the sub-seafloor sediments, which have been collected from WP0104 site at the western Pacific warm pool (8x0253'08''N, 142x0259'51''E, 2068 m of water depth); Geobacillus sp. 4j [Jiang 2015]
- gene amyC or tm1438; Thermotoga maritima, Thermotoga maritima MSB8 / DSM 3109 / ATCC 43589 [Ballschmiter 2006]
- gene amyH; Haloarcula hispanica [Hutcheon 2005]
- gene for alpha-amylase from Debaryomyces occidentalis was integrated into genome of Saccharomyces cerevisiae; Schwanniomyces occidentalis, Streptococcus equinus [Kim 2010, Yamada 2009]
- hard clam, three isozymes AI-1 and AI-2, and AII; Meretrix lusoria [Tsao 2004]
- hybrid Bacillus amyloliquefaciens X Bacillus licheniformis alpha-amylase; Bacillus amyloliquefaciens, Bacillus licheniformis [Conrad 1995]
- isoenzymes Amy IW, Amy IC, Amy II.52, Amy II.55, and Amy III; Gammarus palustris [Guarna 1995]
- isolate Ferdowsicous; Bacillus sp. (in: Bacteria) [Asoodeh 2010]
- isolate I-11; Saitozyma flava [de Barros 2009]
- isolate KSM-K38; Bacillus sp. (in: Bacteria) [Hagihara 2001]
- isolated from Manikaran hot springs, India; Geobacillus sp. K1C [Sudan 2018]
- isolated from a hot spring; Bacillus licheniformis, Bacillus licheniformis B4-423 [Wu 2018]
- isolated from geothermal soil located on Mount Rittmann, Antartica; Anoxybacillus amylolyticus, Anoxybacillus amylolyticus MR3CT / ATCC BAA-872 / DSM 15939 [Poli 2009]
- isolated from honey; Bacillus amyloliquefaciens, Bacillus amyloliquefaciens BH072 [Du 2018]
- isolated from soil; Bacillus subtilis, Bacillus subtilis AX20 [Najafi 2005b]
- isolated from soil in Turkey; Bacillus amyloliquefaciens [Demirkan 2005]
- isolated from soil samples; Bacillus subtilis, Bacillus subtilis N8 [Arabaci 2018]
- isolated from soil samples collected in Xingtai city, Hebei province, China; Thermomyces dupontii, Thermomyces dupontii L18 [Wang 2019]
- isolated from the nearby soil of a hot water spring (45-50°C) located in Tul-siShyam, Gujarat, India (latitude 21.0517, longitude 71.0256); Laceyella sacchari, Laceyella sacchari TSI-2 [Shukla 2015]
- isolated from traditional fermented food of India; Bacillus subtilis, Bacillus subtilis DM-03 [Das 2004]
- isolated from vegetable waste sample, which has been collected from the local vegetable market of Raipur, Chhattisgarh, India; Bacillus sp. MB6 [Paul 2017]
- limosus; Streptomyces [Virolle 1988a]
- maize weevil, insecticide-susceptible, resistant no-cost, and resistant cost strains; Sitophilus zeamais [Lopes 2010]
- marine; Vibrio sp. [Najafi 2005a]
- moderately halophilic bacterium; Gracilibacillus dipsosauri, Gracilibacillus dipsosauri DD1 [Deutch 2002]
- mulberry moth; Glyphodes pyloalis [Yezdani 2010]
- pathogenic fungus, grown on oats flour; Sclerotinia sclerotiorum [Ben Abdelmalek-Khedher 2008]
- red porgy; Pagrus pagrus [Darias 2006]
- safflower; Carthamus tinctorius [Ben Elarbi 2009]
- sandfly, Phlebotomus papatasi, infected; Leishmania major [Jacoboson 2001]
- several strains; Alternaria alternata, Alternaria tenuissima [Shafique 2010]
- strain ATCC 34626; Thermomyces lanuginosus [Petrova 2000]
- strain ATCC 9945; Bacillus licheniformis [Morgan 1981]
- strain DSM 3109; Thermotoga maritima [Santa-Maria 2009]
- strain SB, strain P, strain T, strain N, strain F; Bacillus amyloliquefaciens [Welker 1967]
- strains HRO1 and HRO10, isolated from soil by enrichment on starch at 60°C; Geobacillus thermodenitrificans [Ezeji 2005]
- strains IFO 3032 and IFO 3034; Bacillus cereus [Mitsuiki 2005]
- thermophilic fungi; Mycothermus thermophilus [Aquino 2003a]
- tuberous-rooted chervil; Chaerophyllum bulbosum [Geoffriau 2005]
- two isozymes AoA1 and AoA2; Acanthoscelides obtectus [Franco 2005]
- two major isoenzymes: Amy1A and Amy3D; Oryza sativa [Terashima 1996b]
- var. M25-1; Sorghum bicolor [Sai Kumar 2009]
- var. columnaris; Aspergillus flavus [Ali 1989]
- wild-type enzyme and mutant enzymes D176N, H180N, E203Q, E208Q and D269N; Bacillus subtilis [Svensson 1994]
- wild-type enzyme and mutant enzymes D206E, D206N, K209F, K209R, E230D, E230Q, S297E, D297N; Aspergillus oryzae [Svensson 1994]
- wild-type enzyme and mutant enzymes H93B, S180N, E205Q, H290N, D291N, W279A; Hordeum vulgare [Svensson 1994]
- wild-type enzyme and mutant enzymes Y63C, R232K, R232W, D234G, H238D, H238N, H238Y, E264V, Y265F, Y265S, D331A, D331E, N329D, N329K, N329V; Geobacillus stearothermophilus [Svensson 1994]
- wild-type enzyme and mutant enzymes Y83F, Y83L, Y83N, Y83W, W84F, W84L, W84Y, K210N, K210R; Saccharomycopsis fibuligera [Svensson 1994]
- A0A060DAC6; uncultured organism [Vester 2015]
- A0A0M4N1K4; Bifidobacterium longum [Lee 2016]
- A0A0U4VEK2; Paenibacillus sp. SSG-1 [Xu 2018]
- A0A168VCK5 (i.e. Pachymerus chinensis); Callosobruchus chinensis [Channale 2016]
- A0A192GPZ8; Bacillus sp. dsh19-1 [Dou 2018]
- A0A1D9CEW3 (isolated from seawater in Antarctica King George Island (South Shetland Islands)); Arthrobacter agilis, Arthrobacter agilis PAMC 27388 [Kim 2017]
- A0A1G8DI07; Chryseobacterium taeanense, Chryseobacterium taeanense TKU001 [Homaei 2016]
- A0A1L6Z980 (isolated from sago humus); Aspergillus flavus, Aspergillus flavus NSH9 [Karim 2018]
- A0A1P8L1E1 (i.e. Rhizopus arrhizus var. delemar); Rhizopus arrhizus [Li 2018]
- A0A1S7D3W6; Microbacterium foliorum, Microbacterium foliorum GA2 [Roohi 2018]
- A0A223KY92; Sutcliffiella cohnii, Sutcliffiella cohnii US147 [Homaei 2016]
- A0A2I7SX03 (i.e. Thermoactinomyces thalpophilus); Laceyella sacchari, Laceyella sacchari TSI-2 [Shukla 2016]
- A0A2N0UQI0; Ruminococcus bromii, Ruminococcus bromii ATCC 27255 [Jung 2019]
- A0A2U8ZSD8; Nesterenkonia sp., Nesterenkonia sp. F [Homaei 2016]
- A0A482EWM9 (isolated from a collection obtained froma thermal spring in Hammam Righa commune (GPS coordinates: 36°22' N, 2°23' E), located in Ain Defla province (Algeria). The isolation site is located at an altitude of 525 m, in a mountainous and wooded area. It includes several sources whose water temperature varies from 26°C to 68°C); Tepidimonas fonticaldi, Tepidimonas fonticaldi HB23 [Allala 2019]
- A0SEG1; Salmo salar [Froystad 2006]
- A1YR25; Bacillus licheniformis, Bacillus licheniformis NH1 [Homaei 2016]
- A9YDD9; Bacillus sp. YX-1 [Homaei 2016]
- amlB (Q9L035); Streptomyces coelicolor A3, Streptomyces coelicolor A3 A3(2), Streptomyces coelicolor A3 ATCC BAA-471, Streptomyces coelicolor A3 M145 [Homaei 2016]
- amy (I3P686); Bacillus licheniformis, Bacillus licheniformis AS08E [Roy 2015]
- amy (O93647); Thermococcus hydrothermalis, Thermococcus hydrothermalis AL662 [Leveque 2000]
- amy (P29957); Pseudoalteromonas haloplanktis [Cipolla 2012]
- amy (Q5UZY3); Haloarcula marismortui, Haloarcula marismortui DSM 3752 [Zorgani 2014]
- Amy-1E (D9MZ14); uncultured bacterium [Peng 2018]
- amy-CS2 (Q92394); Cryptococcus sp. S-2 [Peng 2018]
- Amy-p (P08144) (isoform Amy-p); Drosophila melanogaster [Cipolla 2012]
- amy1 (B1VK33); Anabaena sp. [Reyes-Sosa 2010]
- amy1 (Q6WUB6); Alkalimonas amylolytica [Wang 2006]
- AMY1.1 (P00693); Hordeum vulgare [Bozonnet 2007, Nielsen 2008]
- AMY1.1 (P00693), AMY1.2 (P04063); Hordeum vulgare [Hachem 2006]
- AMY1.1 (P08117); Triticum aestivum [Ral 2016]
- AMY1.1 (P17654) (isozyme AmyI-1; cultivar Nipponbare); Oryza sativa [Kitajima 2009]
- AMY1.2 (P04063); Hordeum vulgare [Bak-Jensen 2004]
- amy13 (Q1KLC8) (isolated from compost soils collected in Taiwan); Thermobifida fusca, Thermobifida fusca NTU22 [Yang 2010a, Yang 2010b]
- AMY1A (P04745); Homo sapiens [Ragunath 2008, Zhao 2018]
- AMY1A (P04745) (AMY1A; isozyme AMY1A); Homo sapiens [Hirtz 2005]
- AMY2 (P00690); Sus scrofa [Zhuo 2004, Pelegrini 2008, Larson 2010, Wang 2018]
- AMY2 (P00690) (isoform Amy2); Sus scrofa [Cipolla 2012, Kashani-Amin 2013]
- AMY2A (P04746); Homo sapiens [Li 2005, Maurus 2008]
- Amy3 (B8Y698) (flour moth; Amy3 (B8Y698): isozyme Amy3; flour moth); Ephestia kuehniella [Pytelkova 2009]
- amy7d (H9B4I9); Bacillus subtilis, Bacillus subtilis CN7 [Wang 2012]
- amyA (O08452); Pyrococcus furiosus [Jorgensen 1997, Wang 2007, Dong 1997]
- amyA (P96107) (DSM 3109, hyperthermophilic bacterium); Thermotoga maritima MSB8 [Damian-Almazo 2008]
- amyB (B5ARZ9); Thermotoga neapolitana, Thermotoga neapolitana 41025 [Park 2010]
- amyE (A8VWC5) (amyE); Bacillus subtilis, Bacillus subtilis KCC103 [Cho 2007]
- amyE (B8Y1H0); Bacillus subtilis, Bacillus subtilis BF768 [Liu 2010a]
- amyH (Q4A3E0); Haloarcula hispanica [Zorgani 2014]
- amyK38 (Q93I48); Bacillus sp. KSM-K38 [Homaei 2016]
- amyS (P06278); Bacillus licheniformis, Bacillus licheniformis ATCC 27811 [Shaw 1999, Fitter 2001, Fitter 2004, Ghalanbor 2008, Rashid 2010, Awasthi 2018]

References:
[Jacoboson 2001] Jacoboson, R.L.; Schlein, Y. Phlebotomus papatasi and Leishmania major parasites express alpha-amylase and alpha-glucosidase (2001), Acta Trop., 78, 41-49.
[Virolle 1988a] Virolle, M.J.; Bibb, M.J. Cloning, characterization and regulation of an alpha-amylase gene from Streptomyces limosus (1988), Mol. Microbiol., 2, 197-208.
[Ali 1989] Ali, F.S.; Abdel-Moneim, A.A. Physico-chemical properties of Aspergillus flavus var. columnaris alpha-amylase (1989), Zentralbl. Mikrobiol., 144, 615-621.
[Morgan 1981] Morgan, F.J.; Priest, F.G. Characterization of a thermostable alpha-amylase from Bacillus licheniformis NCIB 6343 (1981), J. Appl. Bacteriol., 50, 107-114.
[Svensson 1994] Svensson, B. Protein engineering in the alpha-amylase family: catalytic mechanism, substrate specificity and stability (1994), Plant Mol. Biol., 25, 141-157.
[Conrad 1995] Conrad, B.; Hoang, V.; Polley, A.; Hofemeister, J. Hybrid Bacillus amyloliquefaciens X Bacillus licheniformis alpha-amylases. Construction, properties and sequence determinants (1995), Eur. J. Biochem., 230, 481-490.
[Jorgensen 1997] Jorgensen, S.; Vorgias, C.E.; Antranikian G. Cloning, sequencing, characterization, and expression of an extracellular alpha-amylase from the hyperthermophilic archaeon Pyrococcus furiosus in Escherichia coli and Bacillus subtilis (1997), J. Biol. Chem., 272, 16335-16342.
[Welker 1967] Welker, N.E.; Campbell, L.L. Crystallization and properties of alpha-amylase from five strains of Bacillus amyloliquefaciens (1967), Biochemistry, 6, 3681-3689.
[Guarna 1995] Guarna, M.M.; Borowsky, R.L. Biochemical properties of amylase isoenzymes from Gammarus palustris. A comparative study (1995), Comp. Biochem. Physiol. B, 112, 619-628.
[Shaw 1999] Shaw, A.; Bott, R.; Day, A.G. Protein engineering of alpha-amylase for low pH performance (1999), Curr. Opin. Biotechnol., 10, 349-352.
[Terashima 1996b] Terashima, M.; Katoh, S. Modification of alpha-amylase functions by protein engineering (1996), Ann. N. Y. Acad. Sci., 799, 65-69.
[Hagihara 2001] Hagihara, H.; Igarashi, K.; Hayashi, Y.; Endo, K.; Ikawa-Kitayama, K.; Ozaki, K.; Kawai, S.; Ito, S. Novel alpha-amylase that is highly resistant to chelating reagents and chemical oxidants from the alkaliphilic Bacillus isolate KSM-K38 (2001), Appl. Environ. Microbiol., 67, 1744-1750.
[Aquino 2003a] Aquino, A.C.; Jorge, J.A.; Terenzi, H.F.; Polizeli, M.L. Studies on a thermostable alpha-amylase from the thermophilic fungus Scytalidium thermophilum (2003), Appl. Microbiol. Biotechnol., 61, 323-328.
[Fitter 2001] Fitter, J.; Herrmann, R.; Dencher, N.A.; Blume, A.; Hauss, T. Activity and stability of a thermostable alpha-amylase compared to its mesophilic homologue: mechanisms of thermal adaptation (2001), Biochemistry, 40, 10723-10731.
[Petrova 2000] Petrova, S.D.; Ilieva, S.Z.; Bakalova, N.G.; Atev, A.P.; Bhat, M.K.; Kolev, D.N. Production and characterization of extracellular alpha-amylases from the thermophilic fungus Thermomyces lanuginosus (wild and mutant strains) (2000), Biotechnol. Lett., 22, 1619-1624.
[Deutch 2002] Deutch, C.E. Characterization of a salt-tolerant extracellular alpha-amylase from Bacillus dipsosauri (2002), Lett. Appl. Microbiol., 35, 78-84.
[Nirmala 2003] Nirmala, M.; Muralikrishna, G. Three alpha-amylases from malted finger millet (Ragi, Eleusine coracana, Indaf-15) - purification and partial characterization (2003), Phytochemistry, 62, 21-30.
[Geoffriau 2005] Geoffriau, E.; Suel, A.; Briard, M.; Peron, J.Y.; Garay, O.J. Evolution of amylase activity in tuberous-rooted chervil (Chaerophyllum bulbosum L.) roots during storage at various temperatures (2005), Acta Hortic., 682, 1153-1157.
[Yang 2004] Yang, S.J.; Lee, H.S.; Park, C.S.; Kim, Y.R.; Moon, T.W.; Park, K.H. Enzymatic analysis of an amylolytic enzyme from the hyperthermophilic archaeon Pyrococcus furiosus reveals its novel catalytic properties as both an alpha-amylase and a cyclodextrin-hydrolyzing enzyme (2004), Appl. Environ. Microbiol., 70, 5988-5995.
[Ballschmiter 2006] Ballschmiter, M.; Fuetterer, O.; Liebl, W. Identification and characterization of a novel intracellular alkaline alpha-amylase from the hyperthermophilic bacterium Thermotoga maritima MSB8 (2006), Appl. Environ. Microbiol., 72, 2206-2211.
[Fitter 2004] Fitter, J.; Haber-Pohlmeier, S. Structural stability and unfolding properties of thermostable bacterial alpha-amylases: a comparative study of homologous enzymes (2004), Biochemistry, 43, 9589-9599.
[Li 2005] Li, C.; Begum, A.; Numao, S.; Park, K.H.; Withers, S.G.; Brayer, G.D. Acarbose rearrangement mechanism implied by the kinetic and structural analysis of human pancreatic alpha-amylase in complex with analogues and their elongated counterparts (2005), Biochemistry, 44, 3347-3357.
[Das 2004] Das, K.; Doley, R.; Mukherjee, A.K. Purification and biochemical characterization of a thermostable, alkaliphilic, extracellular alpha-amylase from Bacillus subtilis DM-03, a strain isolated from the traditional fermented food of India (2004), Biotechnol. Appl. Biochem., 40, 291-298.
[Ezeji 2005] Ezeji, T.C.; Wolf, A.; Bahl, H. Isolation, characterization, and identification of Geobacillus thermodenitrificans HRO10, an alpha-amylase and alpha-glucosidase producing thermophile (2005), Can. J. Microbiol., 51, 685-693.
[Mohamed 2004] Mohamed, M.A. Purification and characterization of alpha-amylase from the infective juveniles of the nematode Heterorhabditis bacteriophora (2004), Comp. Biochem. Physiol. B, 139, 1-9.
[Darias 2006] Darias, M.J.; Murray, H.M.; Gallant, J.W.; Astola, A.; Douglas, S.E.; Yufera, M.; Martinez-Rodriguez, G. Characterization of a partial alpha-amylase clone from red porgy (Pagrus pagrus): expression during larval development (2006), Comp. Biochem. Physiol. B, 143, 209-218.
[Najafi 2005a] Najafi, M.F.; Kembhavi, A. One step purification and characterization of an extracellular alpha-amylase from marine Vibrio sp. (2005), Enzyme Microb. Technol., 36, 535-539.
[Mitsuiki 2005] Mitsuiki, S.; Mukae, K.; Sakai, M.; Goto, M.; Hayashida, S.; Furukawa, K. Comparative characterization of raw starch hydrolyzing a-amylases from various Bacillus strains (2005), Enzyme Microb. Technol., 37, 410-416.
[Hutcheon 2005] Hutcheon, G.W.; Vasisht, N.; Bolhuis, A. Characterisation of a highly stable alpha-amylase from the halophilic archaeon Haloarcula hispanica (2005), Extremophiles, 9, 487-495.
[Tsao 2004] Tsao, C.; Hsu, Y.; Chao, L.; Jiang, S. Purification and characterization of three amylases from viscera of hard clam Meretrix lusoria (2004), Fish. Sci., 70, 174-182.
[Franco 2005] Franco, O.L.; Melo, F.R.; Mendes, P.A.; Paes, N.S.; Yokoyama, M.; Coutinho, M.V.; Bloch, C.; Grossi-de-Sa, M.F. Characterization of two Acanthoscelides obtectus alpha-amylases and their inactivation by wheat inhibitors (2005), J. Agric. Food Chem., 53, 1585-1590.
[Matsubara 2004] Matsubara, T.; Ben Ammar, Y.; Anindyawati, T.; Yamamoto, S.; Ito, K.; Iizuka, M.; Minamiura, N. Degradation of raw starch granules by alpha-amylase purified from culture of Aspergillus awamori KT-11 (2004), J. Biochem. Mol. Biol., 37, 422-428.
[Bak-Jensen 2004] Bak-Jensen, K.S.; Andre, G.; Gottschalk, T.E.; Paes, G.; Tran, V.; Svensson, B. Tyrosine 105 and threonine 212 at outermost substrate binding subsites -6 and +4 control substrate specificity, oligosaccharide cleavage patterns, and multiple binding modes of barley alpha-amylase 1 (2004), J. Biol. Chem., 279, 10093-10102.
[Zhang 2005] Zhang, H.; Shen, W.B.; Zhang, W.; Xu, L.L. A rapid response of beta-amylase to nitric oxide but not gibberellin in wheat seeds during the early stage of germination (2005), Planta, 220, 708-716.
[Demirkan 2005] Demirkan, E.S.; Mikami, B.; Adachi, M.; Higasa, T.; Utsumi, S. alpha-Amylase from B. amyloliquefaciens: purification, characterization, raw starch degradation and expression in E. coli (2005), Process Biochem., 40, 2629-2636.
[Najafi 2005b] Najafi, M.F.; Deobagkar, D.; Deobagkar, D. Purification and characterization of an extracellular alpha-amylase from Bacillus subtilis AX20 (2005), Protein Expr. Purif., 41, 349-354.
[Zhuo 2004] Zhuo, H.; Payan, F.; Qian, M. Crystal structure of the pig pancreatic alpha-amylase complexed with rho-nitrophenyl-alpha-D-maltoside-flexibility in the active site (2004), Protein J., 23, 379-387.
[Iulek 2004] Iulek, J.; Slivinskic, C.T.; Silva, M. Crystallization and X-ray crystallographic studies of an inhibitor from rye (Secale cereale) active against Acanthoscelides obtectus and Zabrotes subfasciatus alpha-amylases (2004), Protein Pept. Lett., 11, 79-83.
[Hirtz 2005] Hirtz, C.; Chevalier, F.; Centeno, D.; Rofidal, V.; Egea, J.C.; Rossignol, M.; Sommerer, N.; Deville de Periere, D. MS characterization of multiple forms of alpha-amylase in human saliva (2005), Proteomics, 5, 4597-4607.
[Maurus 2008] Maurus, R.; Begum, A.; Williams, L.K.; Fredriksen, J.R.; Zhang, R.; Withers, S.G.; Brayer, G.D. Alternative catalytic anions differentially modulate human alpha-amylase activity and specificity (2008), Biochemistry, 47, 3332-3344.
[Wang 2006] Wang, N.; Zhang, Y.; Wang, Q.; Liu, J.; Wang, H.; Xue, Y.; Ma, Y. Gene cloning and characterization of a novel alpha-amylase from alkaliphilic Alkalimonas amylolytica (2006), Biotechnol. J., 1, 1258-1265.
[Froystad 2006] Froystad, M.K.; Lilleeng, E.; Sundby, A.; Krogdahl, A. Cloning and characterization of alpha-amylase from Atlantic salmon (Salmo salar L.) (2006), Comp. Biochem. Physiol. A, 145, 479-492.
[Bozonnet 2007] Bozonnet, S.; Jensen, M.T.; Nielsen, M.M.; Aghajari, N.; Jensen, M.H.; Kramhoft, B.; Willemoes, M.; Tranier, S.; Haser, R.; Svensson, B. The pair of sugar tongs site on the non-catalytic domain C of barley alpha-amylase participates in substrate binding and activity (2007), FEBS J., 274, 5055-5067.
[Jacobson 2007] Jacobson, R.L.; Studentsky, L.; Schlein, Y. Glycolytic and chitinolytic activities of Phlebotomus papatasi (Diptera: Psychodidae) from diverse ecological habitats (2007), Folia Parasitol., 54, 301-309.
[Hachem 2006] Hachem, M.A.; Bozonnet, S.; Willemoes, M.; Bonsager, B.C.; Nielsen, M.M.; Fukuda, K.; Kramhoft, B.; Maeda, K.; Sigurskjold, B.W.; Hagglund, P.; Finnie, C.; Mori, H.; Robert, X.; Jensen, M.H.; Tranier, S.; Aghajari, N.; Haser, R.; Svensoon, B. Interactions between barley alpha-amylases, substrates, inhibitors and regulatory proteins (2006), J. Appl. Glycosci., 53, 163-169.
[Wang 2007] Wang, L.; Zhou, Q.; Chen, H.; Chu, Z.; Lu, J.; Zhang, Y.; Yang, S. Efficient solubilization, purification of recombinant extracellular alpha-amylase from Pyrococcus furiosus expressed as inclusion bodies in Escherichia coli (2007), J. Ind. Microbiol. Biotechnol., 34, 187-192.
[Cho 2007] Cho, M.H.; Park, S.E.; Lee, M.H.; Ha, S.J.; Kim, H.Y.; Kim, M.J.; Lee, S.J.; Madsen, S.M.; Park, C.S. Extracellular secretion of a maltogenic amylase from Lactobacillus gasseri ATCC33323 in Lactococcus lactis MG1363 and its application on the production of branched maltooligosaccharides (2007), J. Microbiol. Biotechnol., 17, 1521-1526.
[Damian-Almazo 2008] Damian-Almazo, J.Y.; Moreno, A.; Lopez-Munguia, A.; Soberon, X.; Gonzalez-Munoz, F.; Saab-Rincon, G. Enhancement of the alcoholytic activity of alpha-amylase AmyA from Thermotoga maritima MSB8 (DSM 3109) by site-directed mutagenesis (2008), Appl. Environ. Microbiol., 74, 5168-5177.
[Wang 2008] Wang, S.; Lu, Z.; Lu, M.; Qin, S.; Liu, H.; Deng, X.; Lin, Q.; Chen, J. Identification of archaeon-producing hyperthermophilic alpha-amylase and characterization of the alpha-amylase (2008), Appl. Microbiol. Biotechnol., 80, 605-614.
[Tateno 2009] Tateno, T.; Okada, Y.; Tsuchidate, T.; Tanaka, T.; Fukuda, H.; Kondo, A. Direct production of cadaverine from soluble starch using Corynebacterium glutamicum coexpressing alpha-amylase and lysine decarboxylase (2009), Appl. Microbiol. Biotechnol., 82, 115-121.
[Sai Kumar 2009] Sai Kumar, R.S.; Singh, S.A.; Rao, A.G. Conformational stability of alpha-amylase from malted sorghum (Sorghum bicolor): reversible unfolding by denaturants (2009), Biochimie, 91, 548-557.
[Ueda 2008] Ueda, M.; Asano, T.; Nakazawa, M.; Miyatake, K.; Inouye, K. Purification and characterization of novel raw-starch-digesting and cold-adapted alpha-amylases from Eisenia foetida (2008), Comp. Biochem. Physiol. B, 150, 125-130.
[Nielsen 2008] Nielsen, M.M.; Seo, E.S.; Bozonnet, S.; Aghajari, N.; Robert, X.; Haser, R.; Svensson, B. Multi-site substrate binding and interplay in barley alpha-amylase 1 (2008), FEBS Lett., 582, 2567-2571.
[Karthic 2008] Karthic, K.; Kirthiram, K.S.; Sadasivam, S.; Thayumanavan, B. Identification of alpha amylase inhibitors from Syzygium cumini Linn seeds (2008), Indian J. Exp. Biol., 46, 677-680.
[Ben Abdelmalek-Khedher 2008] Ben Abdelmalek-Khedher, I.; Urdaci, M.C.; Limam, F.; Schmitter, J.M.; Marzouki, M.N.; Bressollier, P. Purification, characterization, and partial primary sequence of a major-maltotriose-producing alpha-amylase, ScAmy43, from Sclerotinia sclerotiorum (2008), J. Microbiol. Biotechnol., 18, 1555-1563.
[Ragunath 2008] Ragunath, C.; Manuel, S.G.; Venkataraman, V.; Sait, H.B.; Kasinathan, C.; Ramasubbu, N. Probing the role of aromatic residues at the secondary saccharide-binding sites of human salivary alpha-amylase in substrate hydrolysis and bacterial binding (2008), J. Mol. Biol., 384, 1232-1248.
[Ghalanbor 2008] Ghalanbor, Z.; Ghaemi, N.; Marashi, S.A.; Amanlou, M.; Habibi-Rezaei, M.; Khajeh, K.; Ranjbar, B. Binding of Tris to Bacillus licheniformis alpha-amylase can affect its starch hydrolysis activity (2008), Protein Pept. Lett., 15, 212-214.
[Pelegrini 2008] Pelegrini, P.B.; Lay, F.T.; Murad, A.M.; Anderson, M.A.; Franco, O.L. Novel insights on the mechanism of action of alpha-amylase inhibitors from the plant defensin family (2008), Proteins, 73, 719-729.
[Poli 2009] Poli, A.; Salerno, A.; Laezza, G.; di Donato, P.; Dumontet, S.; Nicolaus, B. Heavy metal resistance of some thermophiles: potential use of alpha-amylase from Anoxybacillus amylolyticus as a microbial enzymatic bioassay (2009), Res. Microbiol., 160, 99-106.
[Mohamed 2010] Mohamed, S.A.; Drees, E.A.; El-Badry, M.O.; Fahmy, A.S. Biochemical properties of alpha-amylase from peel of Citrus sinensis cv. Abosora (2010), Appl. Biochem. Biotechnol., 160, 2054-2065.
[Reyes-Sosa 2010] Reyes-Sosa, F.M.; Molina-Heredia, F.P.; De la Rosa, M.A. A novel alpha-amylase from the cyanobacterium Nostoc sp. PCC 7119 (2010), Appl. Microbiol. Biotechnol., 86, 131-141.
[Park 2010] Park, K.M.; Jun, S.Y.; Choi, K.H.; Park, K.H.; Park, C.S.; Cha, J. Characterization of an exo-acting intracellular alpha-amylase from the hyperthermophilic bacterium Thermotoga neapolitana (2010), Appl. Microbiol. Biotechnol., 86, 555-566.
[Larson 2010] Larson, S.B.; Day, J.S.; McPherson, A. X-ray crystallographic analyses of pig pancreatic alpha-amylase with limit dextrin, oligosaccharide, and alpha-cyclodextrin (2010), Biochemistry, 49, 3101-3115.
[Santa-Maria 2009] Santa-Maria, M.C.; Chou, C.J.; Yencho, G.C.; Haigler, C.H.; Thompson, W.F.; Kelly, R.M.; Sosinski, B. Plant cell calcium-rich environment enhances thermostability of recombinantly produced alpha-amylase from the hyperthermophilic bacterium Thermotoga maritima (2009), Biotechnol. Bioeng., 104, 947-956.
[Liu 2010a] Liu, Y.; Lu, F.; Chen, G.; Snyder, C.L.; Sun, J.; Li, Y.; Wang, J.; Xiao, J. High-level expression, purification and characterization of a recombinant medium-temperature alpha-amylase from Bacillus subtilis (2010), Biotechnol. Lett., 32, 119-124.
[Ben Elarbi 2009] Ben Elarbi, M.; Khemiri, H.; Jridi, T.; Ben Hamida, J. Purification and characterization of alpha-amylase from safflower (Carthamus tinctorius L.) germinating seeds (2009), C. R. Biol., 332, 426-432.
[Yezdani 2010] Yezdani, E.; Sendi, J.J.; Zibaee, A.; Ghadamyari, M. Enzymatic properties of alpha-amylase in the midgut and the salivary glands of mulberry moth, Glyphodes pyloalis Walker (Lepidoptera: Pyralidae) (2010), C. R. Biol., 333, 17-22.
[de Barros 2009] de Barros, M.C.; do Nascimento Silva, R.; Ramada, M.H.; Galdino, A.S.; de Moraes, L.M.; Torres, F.A.; Ulhoa, C.J. The influence of N-glycosylation on biochemical properties of Amy1, an alpha-amylase from the yeast Cryptococcus flavus (2009), Carbohydr. Res., 344, 1682-1686.
[Pytelkova 2009] Pytelkova, J.; Hubert, J.; Lepsik, M.; Sobotnik, J.; Sindelka, R.; Krizkova, I.; Horn, M.; Mares, M. Digestive alpha-amylases of the flour moth Ephestia kuehniella--adaptation to alkaline environment and plant inhibitors (2009), FEBS J., 276, 3531-3546.
[Asoodeh 2010] Asoodeh, A.; Chamani, J.; Lagzian, M. A novel thermostable, acidophilic alpha-amylase from a new thermophilic Bacillus sp. Ferdowsicous isolated from Ferdows hot mineral spring in Iran: Purification and biochemical characterization (2010), Int. J. Biol. Macromol., 46, 289-297.
[Lopes 2010] Lopes, K.V.; Silva, L.B.; Reis, A.P.; Oliveira, M.G.; Guedes, R.N. Modified alpha-amylase activity among insecticide-resistant and -susceptible strains of the maize weevil, Sitophilus zeamais (2010), J. Insect Physiol., 56, 1050-1057.
[Kitajima 2009] Kitajima, A.; Asatsuma, S.; Okada, H.; Hamada, Y.; Kaneko, K.; Nanjo, Y.; Kawagoe, Y.; Toyooka, K.; Matsuoka, K.; Takeuchi, M.; Nakano, A.; Mitsui, T. The rice alpha-amylase glycoprotein is targeted from the Golgi apparatus through the secretory pathway to the plastids (2009), Plant Cell, 21, 2844-2858.
[Kim 2010] Kim, J.H.; Kim, H.R.; Lim, M.H.; Ko, H.M.; Chin, J.E.; Lee, H.B.; Kim, I.C.; Bai, S. Construction of a direct starch-fermenting industrial strain of Saccharomyces cerevisiae producing glucoamylase, alpha-amylase and debranching enzyme (2010), Biotechnol. Lett., 32, 713-719.
[Yamada 2009] Yamada, R.; Bito, Y.; Adachi, T.; Tanaka, T.; Ogino, C.; Fukuda, H.; Kondo, A. Efficient production of ethanol from raw starch by a mated diploid Saccharomyces cerevisiae with integrated alpha-amylase and glucoamylase genes (2009), Enzyme Microb. Technol., 44, 344-349.
[Rashid 2010] Rashid, N.; Ahmed, N.; Saleem Haider, M.; Haque, I. Effective solubilization and single-step purification of Bacillus licheniformis alpha-amylase from insoluble aggregates (2010), Folia Microbiol. (Praha), 55, 133-136.
[Yang 2010a] Yang, C.; Huang, Y.; Chen, C.; Wen, C. Expression of Thermobifida fusca thermostable raw starch digesting alpha-amylase in Pichia pastoris and its application in raw sago starch hydrolysis (2010), J. Ind. Microbiol. Biotechnol., 37, 401-406.
[Yang 2010b] Yang, C.H.; Huang, Y.C.; Chen, C.Y.; Wen, C.Y. Heterologous expression of Thermobifida fusca thermostable alpha-amylase in Yarrowia lipolytica and its application in boiling stable resistant sago starch preparation (2010), J. Ind. Microbiol. Biotechnol., 37, 953-960.
[Shafique 2010] Shafique, S.; Bajwa, R.; Shafique, S. alpha-Amylase production by toxigenic fungi (2010), Nat. Prod. Res., 24, 1449-1456.
[Dong 1997] Dong, G.; Vieille, C.; Savchenko, A.; Zeikus, J. Cloning, sequencing, and expression of the gene encoding extracellular alpha-amylase from Pyrococcus furiosus and biochemical characterization of the recombinant enzyme (1997), Appl. Environ. Microbiol., 63, 3569-3576.
[Leveque 2000] Leveque, E.; Haye, B.; Belarbi, A. Cloning and expression of an alpha-amylase encoding gene from the hyperthermophilic archaebacterium Thermococcus hydrothermalis and biochemical characterisation of the recombinant enzyme (2000), FEMS Microbiol. Lett., 186, 67-71.
[Zorgani 2014] Zorgani, M.A.; Patron, K.; Desvaux, M. New insight in the structural features of haloadaptation in alpha-amylases from halophilic Archaea following homology modeling strategy: folded and stable conformation maintained through low hydrophobicity and highly negative charged surface (2014), J. Comput. Aided Mol. Des., 28, 721-734.
[Vester 2015] Vester, J.; Glaring, M.; Stougaard, P. An exceptionally cold-adapted alpha-amylase from a metagenomic library of a cold and alkaline environment (2015), Appl. Microbiol. Biotechnol., 99, 717-727.
[Cipolla 2012] Cipolla, A.; Delbrassine, F.; Da Lage, J.L.; Feller, G. Temperature adaptations in psychrophilic, mesophilic and thermophilic chloride-dependent alpha-amylases (2012), Biochimie, 94, 1943-1950.
[Wang 2012] Wang, C.; Huang, R.; He, B.; Du, Q. Improving the thermostability of alpha-amylase by combinatorial coevolving-site saturation mutagenesis (2012), BMC Bioinformatics, 13, 263.
[Kashani-Amin 2013] Kashani-Amin, E.; Larijani, B.; Ebrahim-Habibi, A. Neohesperidin dihydrochalcone: presentation of a small molecule activator of mammalian alpha-amylase as an allosteric effector (2013), FEBS Lett., 587, 652-658.
[Karim 2018] Karim, K.M.R.; Husaini, A.; Sing, N.N.; Sinang, F.M.; Roslan, H.A.; Hussain, H. Purification of an alpha amylase from Aspergillus flavus NSH9 and molecular characterization of its nucleotide gene sequence (2018), 3 Biotech, 8, 204 .
[Kim 2017] Kim, S.M.; Park, H.; Choi, J.I. Cloning and characterization of cold-adapted alpha-amylase from antarctic Arthrobacter agilis (2017), Appl. Biochem. Biotechnol., 181, 1048-1059 .
[Peng 2018] Peng, H.; Li, R.; Li, F.; Zhai, L.; Zhang, X.; Xiao, Y.; Gao, Y. Extensive hydrolysis of raw rice starch by a chimeric alpha-amylase engineered with alpha-amylase (AmyP) and a starch-binding domain from Cryptococcus sp. S-2 (2018), Appl. Microbiol. Biotechnol., 102, 743-750 .
[Awasthi 2018] Awasthi, M.K.; Wong, J.W.C.; Kumar, S.; Awasthi, S.K.; Wang, Q.; Wang, M.; Ren, X.; Zhao, J.; Chen, H.; Zhang, Z. Biodegradation of food waste using microbial cultures producing thermostable alpha-amylase and cellulase under different pH and temperature (2018), Biores. Technol., 248, 160-170 .
[Li 2018] Li, S.; Yang, Q.; Tang, B.; Chen, A. Improvement of enzymatic properties of Rhizopus oryzae alpha-amylase by site-saturation mutagenesis of histidine 286 (2018), Enzyme Microb. Technol., 117, 96-102 .
[Dou 2018] Dou, S.; Chi, N.; Zhou, X.; Zhang, Q.; Pang, F.; Xiu, Z. Molecular cloning, expression, and biochemical characterization of a novel cold-active alpha-amylase from Bacillus sp. dsh19-1 (2018), Extremophiles, 22, 739-749 .
[Channale 2016] Channale, S.M.; Bhide, A.J.; Yadav, Y.; Kashyap, G.; Pawar, P.K.; Maheshwari, V.L.; Ramasamy, S.; Giri, A.P. Characterization of two coleopteran alpha-amylases and molecular insights into their differential inhibition by synthetic alpha-amylase inhibitor, acarbose (2016), Insect Biochem. Mol. Biol., 74, 1-11 .
[Wu 2018] Wu, X.; Wang, Y.; Tong, B.; Chen, X.; Chen, J. Purification and biochemical characterization of a thermostable and acid-stable alpha-amylase from Bacillus licheniformis B4-423 (2018), Int. J. Biol. Macromol., 109, 329-337 .
[Du 2018] Du, R.; Song, Q.; Zhang, Q.; Zhao, F.; Kim, R.C.; Zhou, Z.; Han, Y. Purification and characterization of novel thermostable and Ca-independent alpha-amylase produced by Bacillus amyloliquefaciens BH072 (2018), Int. J. Biol. Macromol., 115, 1151-1156 .
[Sudan 2018] Sudan, S.K.; Kumar, N.; Kaur, I.; Sahni, G. Production, purification and characterization of raw starch hydrolyzing thermostable acidic alpha-amylase from hot springs, India (2018), Int. J. Biol. Macromol., 117, 831-839 .
[Zhao 2018] Zhao, L.; Wang, F.; Lu, Q.; Liu, R.; Tian, J.; Huang, Y. Study on interaction between human salivary alpha-amylase and Sorghum procyanidin tetramer binding characteristics and structural analysis (2018), Int. J. Biol. Macromol., 118, 1136-1141 .
[Wang 2018] Wang, M.; Shi, J.; Wang, L.; Hu, Y.; Ye, X.; Liu, D.; Chen, J. Inhibitory kinetics and mechanism of flavonoids from lotus (Nelumbo nucifera Gaertn.) leaf against pancreatic alpha-amylase (2018), Int. J. Biol. Macromol., 120, 2589-2596 .
[Wang 2019] Wang, Y.C.; Zhao, N.; Ma, J.W.; Liu, J.; Yan, Q.J.; Jiang, Z.Q. High-level expression of a novel alpha-amylase from Thermomyces dupontii in Pichia pastoris and its application in maltose syrup production (2019), Int. J. Biol. Macromol., 127, 683-692 .
[Jung 2019] Jung, J.H.; An, Y.K.; Son, S.Y.; Jeong, S.Y.; Seo, D.H.; Kim, M.K.; Park, C.S. Characterization of a novel extracellular alpha-amylase from Ruminococcus bromii ATCC 27255 with neopullulanase-like activity (2019), Int. J. Biol. Macromol., 130, 605-614 .
[Allala 2019] Allala, F.; Bouacem, K.; Boucherba, N.; Azzouz, Z.; Mechri, S.; Sahnoun, M.; Benallaoua, S.; Hacene, H.; Jaouadi, B.; Bouanane-Darenfed, A. Purification, biochemical, and molecular characterization of a novel extracellular thermostable and alkaline alpha-amylase from Tepidimonas fonticaldi strain HB23 (2019), Int. J. Biol. Macromol., 132, 558-574 .
[Homaei 2016] Homaei, A.; Ghanbarzadeh, M.; Monsef, F. Biochemical features and kinetic properties of alpha-amylases from marine organisms (2016), Int. J. Biol. Macromol., 83, 306-314 .
[Shukla 2016] Shukla, R.J.; Singh, S.P. Structural and catalytic properties of immobilized alpha-amylase from Laceyella sacchari TSI-2 (2016), Int. J. Biol. Macromol., 85, 208-216 .
[Lee 2016] Lee, H.W.; Jeon, H.Y.; Choi, H.J.; Kim, N.R.; Choung, W.J.; Koo, Y.S.; Ko, D.S.; You, S.; Shim, J.H. Characterization and application of BiLA, a psychrophilic alpha-amylase from Bifidobacterium longum (2016), J. Agric. Food Chem., 64, 2709-2718 .
[Roy 2015] Roy, J.K.; Manhar, A.K.; Nath, D.; Mandal, M.; Mukherjee, A.K. Cloning and extracellular expression of a raw starch digesting alpha-amylase (Blamy-I) and its application in bioethanol production from a non-conventional source of starch (2015), J. Basic Microbiol., 55, 1287-1298 .
[Roohi 2018] Roohi, A.; Kuddus, M. Strain improvement studies on Microbacterium foliorum GA2 for production of alpha-amylase in solid state fermentation Biochemical characteristics and wash performance analysis at low temperatures (2018), J. Gen. Appl. Microbiol., 63, 347-354 .
[Cruz 2018] Cruz, W.O.; Sinhori, G.G.C.; de Lima, C.A.R.; Pontes, E.G. Biochemical properties of alpha-amylase from midgut of Alphitobius diaperinus (Panzer) (Coleoptera Tenebrionidae) larvae (2018), Neotrop. Entomol., 47, 698-708 .
[Ral 2016] Ral, J.P.; Whan, A.; Larroque, O.; Leyne, E.; Pritchard, J.; Dielen, A.S.; Howitt, C.A.; Morell, M.K.; Newberry, M. Engineering high alpha-amylase levels in wheat grain lowers Falling Number but improves baking properties (2016), Plant Biotechnol. J., 14, 364-376 .
[Arabaci 2018] Arabaci, N.; Arikan, B. Isolation and characterization of a cold-active, alkaline, detergent stable alpha-amylase from a novel bacterium Bacillus subtilis N8 (2018), Prep. Biochem. Biotechnol., 48, 419-426 .
[Shukla 2015] Shukla, R.; Singh, S. Characteristics and thermodynamics of alpha-amylase from thermophilic actinobacterium, Laceyella sacchari TSI-2 (2015), Process Biochem., 50, 2128-2136 .
[Paul 2017] Paul, J.; Lall, B.; Jadhav, S.; Tiwari, K. Parameters optimization and kinetics study of alpha-amylase enzyme of Bacillus sp. MB6 isolated from vegetable waste (2017), Process Biochem., 52, 123-129 .
[Jiang 2015] Jiang, T.; Cai, M.; Huang, M.; He, H.; Lu, J.; Zhou, X.; Zhang, Y. Characterization of a thermostable raw-starch hydrolyzing alpha-amylase from deep-sea thermophile Geobacillus sp. (2015), Protein Expr. Purif., 114, 15-22 .
[Xu 2018] Xu, Q.; Cao, Y.; Li, X.; Liu, L.; Qin, S.; Wang, Y.; Cao, Y.; Xu, H.; Qiao, D. Purification and characterization of a novel intracellular alpha-amylase with a wide variety of substrates hydrolysis and transglycosylation activity from Paenibacillus sp. SSG-1 (2018), Protein Expr. Purif., 144, 62-70 .